# NFKBIE
Type: protein
Organism: Homo sapiens
Identifier: O00221
Protein name: NF-kappa-B inhibitor epsilon

Targets:
NFKBIE down-regulates NFKB1 by binding; target in NfKb-p65/p50. PMID 12835716
NFKBIE down-regulates NfKb-p65/p50 (complex) by binding. PMID 12835716